Pathway or functional system: Type VI secretion system
Species: Bacteria and Archaea
Database: COG database 2024

Orthologous groups:
- TssD: Type VI secretion system tube protein TssD/Hcp (COG3157; category intracellular trafficking, secretion, and vesicular transport; PMID 31298206; PDB 1Y12)
- TssL: Type VI secretion system membrane component TssL/VasF/DotU (COG3455; category intracellular trafficking, secretion, and vesicular transport; PMID 25471186; PDB 3U66)
- Fha1: Type VI secretion system component, contains N-terminal FHA domain (COG3456; category intracellular trafficking, secretion, and vesicular transport; PMID 31298206; PDB 1DMZ)
- VgrG: Type VI secretion system spike component VgrG,  (COG3501; category intracellular trafficking, secretion, and vesicular transport, mobilome: prophages, transposons; PMID 31298206; PDB 6SJL)
- TssA: Type VI secretion system cap component TssA/VasJ/EvfE, contains ImpA_N domain (COG3515; category intracellular trafficking, secretion, and vesicular transport; PMID 31298206; PDB 6RIU)
- TssB: Type VI secretion system sheath component TssB/VipA/Hcp2 (COG3516; category intracellular trafficking, secretion, and vesicular transport; PMID 31298206; PDB 4UQZ)
- TssC: Type VI secretion system sheath component TssC, TssC/VipB/EvpB/ImpC family (COG3517; category intracellular trafficking, secretion, and vesicular transport; PMID 28947741; PDB 5MYU)
- TssE: Type VI secretion system baseplate component TssE (COG3518; category intracellular trafficking, secretion, and vesicular transport; PMID 31298206)
- TssF: Type VI secretion system baseplate component TssF/VasA (COG3519; category intracellular trafficking, secretion, and vesicular transport; PMID 31298206)
- TssG: Type VI secretion system baseplate component TssG (COG3520; category intracellular trafficking, secretion, and vesicular transport; PMID 31298206; PDB 6N38)
- TssJ: Type VI secretion system outer membrane lipoprotein TssJ/VasD/EvfM/SciN (COG3521; category intracellular trafficking, secretion, and vesicular transport; PMID 22102820; PDB 3RX9)
- TssK: Type VI secretion system baseplate component TssK/ImpJ/VasE (COG3522; category intracellular trafficking, secretion, and vesicular transport; PMID 28650463; PDB 5M2Y)
- TssM: Type VI secretion system membrane component TssM/ImcF/VasK (COG3523; category intracellular trafficking, secretion, and vesicular transport; PMID 31298206)
- TagF: Type VI secretion system regulator TagF/ImpM/SciT (COG3913; category signal transduction mechanisms, intracellular trafficking, secretion, and vesicular transport; PMID 31298206; PDB 2QNU)
- PAAR: Type VI secretion system tip component, contains N-terminal Pro-Ala-Ala-Arg (PAAR) domain (COG4104; category intracellular trafficking, secretion, and vesicular transport; PDB 6OX6)
- TagJ: Type VI secretion system component TagJ/ImpE (COG4455; category intracellular trafficking, secretion, and vesicular transport; PMID 31298206; PDB 1ZBP)
- TagO: Type VI secretion system-associated protein TagO/VasI/EvfG (COG6040; category intracellular trafficking, secretion, and vesicular transport; PMID 19225443, 38452551)
- VasL: Type VI secretion system-associated protein VasL/EvfB (COG6041; category intracellular trafficking, secretion, and vesicular transport; PMID 19225443, 37490402)
- Tsi6: TSS6-secreted immunity protein Tsi6 of the Tse6-Tsi6 toxin-antitoxin module,  (COG6042; category intracellular trafficking, secretion, and vesicular transport; PMID 19225443, 37490402; PDB 4ZUY)
- Tse6: TSS6-secreted toxin Tse6 of the Tse6-Tsi6 toxin-antitoxin module, membrane-bound NAD(P) hydrolase, contains N-terminal PAAR domain (COG6043; category intracellular trafficking, secretion, and vesicular transport; PMID 19225443, 37490402; PDB 6OX6)
- Tae4: Type VI secretion system amidase effector protein Tae4 (COG6044; category intracellular trafficking, secretion, and vesicular transport; PMID 19225443, 37490402; PDB 4HFF)
- Tai4: Type VI secretion system amidase immunity protein Tai4 (COG6045; category intracellular trafficking, secretion, and vesicular transport; PMID 19225443, 37490402; PDB 4J32)
- TsiV: Type VI secretion system immunity protein TsiV (COG6046; category intracellular trafficking, secretion, and vesicular transport; PMID 33838074; PDB 7DRG)
- TssN: Type VI secretion system transmembrane protein TssN (COG6047; category intracellular trafficking, secretion, and vesicular transport; PMID 26768901)
- TssO: Type VI secretion system transmembrane protein TssO (COG6048; category intracellular trafficking, secretion, and vesicular transport; PMID 26768901)
